vamp2 (ZFIN:ZDB-GENE-030131-8225)
GO-CAM causal activity model. Organism: Danio rerio.

Other statements:
- vamp2 (located in cleavage furrow) [PMID 16876784]
- vamp2 (located in plasma membrane) [PMID 16876784]
- vamp2 (located in vesicle) [PMID 16876784]